Reaction: Butyro-betaine (MNXM1092622) [side 1] = Butyro-betaine (MNXM1092622) [side 2]
Mass and charge balanced. Transport between compartments.
Compounds:
- Butyro-betaine (MNXM1092622; biggM:btbet)

The same reaction in each source database:
- BiGG: Butyro-betaine [model boundary] = Butyro-betaine [extracellular]

Names: Butyro-betaine exchange

Source identifiers: BiGG EX_btbet_e
MetaNetX MNXR156725
